Pathway figure: The functional role of Akt1, EMSY, and BRCA2 in the regulation of ISGs
Paper: The protein kinase Akt1 regulates the interferon response through phosphorylation of the transcriptional repressor EMSY. Scott A. Ezell, et al. Proc Natl Acad Sci U S A. 2012 Mar 6;109(10):E613-E621. PMC3309773, F7
Automatic matches of the figure's words to Homo sapiens gene names (unchecked): IFNAR1, IFNAR2, TYK2, JAK1, STAT2, IRF9, EMSY, BRCA2

Caption: Model for the functional role of Akt1, EMSY, and BRCA2 in the regulation of ISGs. EMSY is an Akt substrate that shows a strong preference for phosphorylation by Akt1 over Akt2. Akt1 is activated by IFN-generated signals. Activated Akt1 phosphorylates EMSY at Ser209 and relieves EMSY-mediated repression. The phosphorylation of EMSY by Akt1 is required for the full activation of ISGs by IFN. The diagram depicts the pathway activated by type I IFNs. ISRE, interferon-stimulated response element.
